diglucosyl-enterobactin (cpd38324) in ModelSEED biochemistry

formula C42H47N3O25, charge 0; SMILES O=C(N[C@H]1COC(=O)[C@@H](NC(=O)c2cc([C@@H]3O[C@H](CO)[C@@H](O)[C@H](O)[C@H]3O)cc(O)c2O)COC(=O)[C@@H](NC(=O)c2cc([C@@H]3O[C@H](CO)[C@@H](O)[C@H](O)[C@H]3O)cc(O)c2O)COC1=O)c1cccc(O)c1O; InChIKey NIGHGCIRXQBJIN-VUCKQUTDSA-N

Synonyms: N-(2,3-dihydroxybenzoyl)-O-[N-(5-beta-D-glucopyranosyl-2,3-dihydroxybenzoyl)-O-[N-(5-beta-D-glucopyranosyl-2,3-dihydroxybenzoyl)-L-seryl]-L-seryl]-L-serine-[3->1(3)]-lactone; di-C-glucosyl-enterobactin; salmochelin DGE; salmochelin S4

MetaCyc CPD-21578; ChEBI 142959

Formed in:
- UDP-glucose + monoglucosyl-enterobactin => UDP + H+ + diglucosyl-enterobactin (rxn54610)
Consumed in:
- UDP-glucose + diglucosyl-enterobactin => UDP + H+ + triglucosyl-enterobactin (rxn54611)
- H2O + diglucosyl-enterobactin => H+ + N-(2,3-dihydroxybenzoyl)-L-seryl-[N-(C-5-[deoxy-beta-D-glucosyl]-2,3-dihydroxybenzoyl)-L-serine]2 (rxn54869)
- Fe+3 + diglucosyl-enterobactin <=> 6 H+ + Fe(III)-di(C-5-deoxy-beta-D-glucosyl)-enterobactin (rxn58782)